Automatic matches of the figure's words to Homo sapiens gene names (unchecked): COX5A

Caption: Schematics of the optical redox ratio (ORR) in mitochondria, following light absorption by cytochrome c oxidase (COX), and its correlation to the ATP generation pathway. Normal cells produce ATP by oxidative phosphorylation (OXPHOS) in normoxic conditions. Within the mitochondria, NADH and are oxidized, respectively, to and FAD, increasing RR. In hypoxic conditions, cells use the glycolysis pathway to supply ATP. Glycolysis reduces the electron carriers and FAD to NADH and , respectively, lowering the ORR.
Paper: Effects of photobiomodulation on the redox state of healthy and cancer cells. Clara Maria Gonçalves de Faria, et al. Biomed Opt Express. 2021 Jul 1;12(7):3902-3916. PMC8367241, F1
Pathway figure: Photobiomodulation on the redox state of healthy and cancer cells
